AZD9567
Type: synthetic organic

Targets:
- Glucocorticoid receptor [NR3C1] (agonist, partial agonist, selective; pEC50 8.0; human; PMID 29424542)
- Glucocorticoid receptor [NR3C1] (agonist, partial agonist, selective; pIC50 8.4; human; PMID 29424542)
- Mineralocorticoid receptor [NR3C2] (agonist; pIC50 4.4; human; PMID 29424542)
- Progesterone receptor [PGR] (agonist; pIC50 5.3; human; PMID 29424542)